# WDR77
Type: protein
Organism: Homo sapiens
Identifier: Q9BQA1
Protein name: Methylosome protein WDR77

Curated causal relations that act on it:
- CDK4 (Cyclin-dependent kinase 4) up-regulates the activity of WDR77 by phosphorylation at Thr5 (tPPPLVPP).
  Evidence (PMID 20951943; Homo sapiens): Phosphorylation of MEP50 on Thr 5 by D1T286A and CDK4 is necessary and sufficient to increase the intrinsic methyltransferase activity of PRMT5, resulting in increased H4R3 and H3R8 methylation and repression of the CUL4A/B expression.